Pathway: trehalose biosynthesis
Organism: Escherichia coli (strain SMS-3-5 / SECEC)

Class: Glycan biosynthesis

Member: Trehalose-6-phosphate synthase, gene otsA (EcSMS35_1289), UniProt B1LQW0, EC 2.4.1.15
  D-glucose 6-phosphate + UDP-alpha-D-glucose = alpha,alpha-trehalose 6-phosphate + UDP + H(+) [RHEA:18889]
  Function: Probably involved in the osmoprotection via the biosynthesis of trehalose. Catalyzes the transfer of glucose from UDP-alpha-D-glucose (UDP-Glc) to D-glucose 6-phosphate (Glc-6-P) to form trehalose-6-phosphate. Acts with retention of the anomeric configuration of the UDP-sugar donor.
  Evidence for the pathway: by similarity
